Reaction: Glandicoline A + [Reduced NADPH---hemoprotein reductase] + Oxygen <=> Glandicoline B + [Oxidized NADPH---hemoprotein reductase] + H2O
KEGG reaction R12442

[Equation]
Glandicoline A + [Reduced NADPH---hemoprotein reductase] + Oxygen <=> Glandicoline B + [Oxidized NADPH---hemoprotein reductase] + H2O

[Compounds]
* H2O (C00001, H2O)
* Oxygen (C00007, O2)
* [Reduced NADPH---hemoprotein reductase] (C03024)
* [Oxidized NADPH---hemoprotein reductase] (C03161)
* Glandicoline A (C22166, C22H21N5O3)
* Glandicoline B (C22167, C22H21N5O4)

[Substrate-product pairs]
* Glandicoline A / Glandicoline B (RC03542)

[Pathways]
* Staurosporine biosynthesis (map00404)
* Biosynthesis of secondary metabolites (map01110)

[Enzymes]
* (EC 1.14.14.-)

[Orthologs]
* mycotoxins biosynthesis cytochrome P450 monooxygenase RoqO (ROQO, K23892)

[Comment]
* cytochrome P450 monooxygenase
